Integrated and Functional Genomics Analysis Validates the Relevance of the Nuclear Variant ErbB380kDa in Prostate Cancer Progression
Integrated and Functional Genomics Analysis Validates the Relevance of the Nuclear Variant ErbB380kDa in Prostate Cancer Progression. Mahmoud El Maassarani, et al. PLoS One. 2016;11(5):e0155950. PMC4871423, F6

Blocking RA-dependent signalling by androgen withdrawal therapy (AWT) first inhibits tumour growth, but soon alternative proliferative pathways are reactivated inducing tumour progression. Increased ErbB3 expression and subsequent reactivation of the PI3K pathway in response to AWT is a major mechanism of tumour resistance. Alternatively, we report here the nuclear accumulation of ErbB380kDa, a variant lacking the ligand-binding and transmembrane domain of ErbB3180kDa, in advanced PCa resistant to therapy (CRPC). As a co-regulator for the transcription of genes associated with cell proliferation, differentiation, apoptosis, oncogenesis, ErbB380kDa is likely to be strongly involved in therapy resistance and progression to fatal PCa. DHT: dihydrotestosterone; AR: androgen receptor; ARE: androgen responsive elements.

Automatic matches of the figure's words to Homo sapiens gene names (unchecked): AR, GATA2, CCND1, MAP3K14, RUNX2, MXI1, PPIG, SIN3A, CXCR3
